ModelSEED biochemistry: reactions without an EC number (Primary Database) (part 9 of 108)

21104 reactions.

O2 + 2 3-(8'Z,11' E,13' Z-pentadecatrienyl )catechol => H2O + 8'-(3,4-dihydroxy-5-alkenyl)phenyl-3-[9'E,11'E-pentadecatrienyl]catechol
  RXN-11661.c, rxn22032; MetaCyc RXN-11661; not balanced as written (MI:O:-1)
GSH + 3-Indoleacetonitrile <=> 2 H+ + 2-amino-4-({1-[(carboxymethyl)carbamoyl]-2-{[cyano(1H-indol-3-yl)methyl]sulfanyl}ethyl}carbamoyl)butanoic acid
  RXN-11663.c, rxn22033; dG'0 -3.4 +/- 0.7 kcal/mol (eQuilibrator); MetaCyc RXN-11663; not balanced as written (CI:2)
Glycine + 2-amino-4-[(1-carboxy-2-{[cyano(1H-indol-3-yl)methyl]sulfanyl}ethyl)carbamoyl]butanoic acid => H2O + 2-amino-4-({1-[(carboxymethyl)carbamoyl]-2-{[cyano(1H-indol-3-yl)methyl]sulfanyl}ethyl}carbamoyl)butanoic acid
  RXN-11664.c, rxn22034; MetaCyc RXN-11664; not balanced as written (MI:C:-3/H:-3/O:-2|CI:1)
H2O + 2-amino-4-[(1-carboxy-2-{[cyano(1H-indol-3-yl)methyl]sulfanyl}ethyl)carbamoyl]butanoic acid => L-Glutamate + 2-amino-3-{[cyano(1H-indol-3-yl)methyl]sulfanyl}propanoic acid
  RXN-11665.c, rxn22035; MetaCyc RXN-11665; not balanced as written (MI:C:3/H:3/O:2|CI:-1)
NADPH + 2-amino-3-{[cyano(1H-indol-3-yl)methyl]sulfanyl}propanoic acid => NADP + 4 H+ + HCN + 2-(indole-3-yl)-4,5-dihydro-1,3-thiazole-4-carboxylic acid
  RXN-11666.c, rxn22036; MetaCyc RXN-11666; not balanced as written (CI:4)
NADPH + 2-amino-3-{[cyano(1H-indol-3-yl)methyl]sulfanyl}propanoic acid => NADP + 4 H+ + HCN + 2-(indole-3-yl)-4,5-dihydro-1,3-thiazole-4-carboxylic acid
  RXN-11666.v, rxn22037; MetaCyc RXN-11666; not balanced as written (CI:4); obsolete duplicate of rxn22036
O2 + (11Z,14Z)-Icosadienoyl-CoA + Donor-H2 <=> 2 H2O + Acceptor + (5Z,11Z,14Z)-icosa-5,11,14-trienoyl-CoA
  RXN-11677.c, rxn22045; MetaCyc RXN-11677; not balanced as written (CPDFORMERROR)
O2 + (11Z,14Z,17Z)-icosa-11,14,17-trienoyl-CoA + Donor-H2 <=> 2 H2O + Acceptor + (5Z,11Z,14Z,17Z)-icosa-5,11,14,17-tetraenoyl-CoA
  RXN-11678.c, rxn22046; MetaCyc RXN-11678; not balanced as written (CPDFORMERROR)
O2 + Gamolenic acid + Donor-H2 <=> 2 H2O + Acceptor + 9,12-(Z,Z)-octadecadien-6-ynoate
  RXN-11681.c, rxn22048; MetaCyc RXN-11681; not balanced as written (CPDFORMERROR)
O2 + Stearidonic acid + Donor-H2 <=> 2 H2O + Acceptor + 9,12,15-(Z,Z,Z)-octadecatrien-6-ynoate
  RXN-11682.c, rxn22049; MetaCyc RXN-11682; not balanced as written (CPDFORMERROR)
2 H+ + dibenzoylmethane => H2O + 2-Hydroxy-2,3-dihydrogenistein
  RXN-11684.c, rxn22050; MetaCyc RXN-11684; not balanced as written (MI:O:-1|CI:2)
dibenzoylmethane + Glucose => H2O + C-glucosyl-2-hydroxyflavanone
  RXN-11685.c, rxn22051; dG'0 -9.6 +/- 0.5 kcal/mol (eQuilibrator); MetaCyc RXN-11685
C-glucosyl-2-hydroxyflavanone => 2 H+ + Isoorientin
  RXN-11686.c, rxn22052; MetaCyc RXN-11686; not balanced as written (CI:2)
NAD + 5-chloro-5-deoxy-D-ribose <=> NADH + H+ + 5-chloro-5-deoxy-D-ribono-gamma-lactone
  5-chloro-5-deoxy-D-ribose-1-dehydrogenase, rxn22070; dG'0 -2.6 +/- 0.5 kcal/mol (eQuilibrator); MetaCyc RXN-11712
H2O + 5-chloro-5-deoxy-D-ribono-gamma-lactone => H+ + 5-chloro-5-deoxy-D-ribonate
  RXN-11713.c, rxn22071; dG'0 -5.9 +/- 0.6 kcal/mol (eQuilibrator); MetaCyc RXN-11713
Prephenate + Donor-H2 <=> Acceptor + Prephenic acid
  RXN-11721.c, rxn22078; MetaCyc RXN-11721; not balanced as written (CPDFORMERROR)
H+ + Prephenic acid => H2O + CO2 + 3-(cyclohexa-1,3-dien-1-yl)-2-oxopropanoate
  dehydroprephenate dehydratase (decarboxylating), rxn22079; MetaCyc RXN-11722
3-(cyclohexa-1,3-dien-1-yl)-2-oxopropanoate + Donor-H2 <=> Acceptor + 3-[(1S)-cyclohex-3-en-1-yl)]-2-oxopropanoate
  3-(cyclohexa-1,3-dien-1-yl)-2-oxopropanoate reductase, rxn22080; MetaCyc RXN-11723; not balanced as written (CPDFORMERROR)
Acetyl-CoA + chloroethylmalonyl-CoA + L-3-cyclohex-2'-enylalanine => 2 CoA + CO2 + H+ + Salinosporamide_A
  salinosporamide A synthase, rxn22082; MetaCyc RXN-11725; not balanced as written (CI:2)
NADP + (S)-2,3-dihydroxypropane-1-sulfonate <=> NADPH + H+ + 2-oxo-3-hydroxy-propane-1-sulfonate
  (S)-sulfopropanediol 2-dehydrogenase, rxn22083; dG'0 6.4 +/- 0.3 kcal/mol (eQuilibrator); MetaCyc RXN-11728
NADH + H+ + 2-oxo-3-hydroxy-propane-1-sulfonate <=> NAD + (R)-2,3-Dihydroxypropane-1-sulfonate
  (R)-sulfopropanediol 2-dehydrogenase, rxn22084; dG'0 -6.4 +/- 0.3 kcal/mol (eQuilibrator); MetaCyc RXN-11729
CoA + salicylate-adenylate <=> AMP + H+ + 2-hydroxybenzoyl-CoA
  salicylyl-CoA synthase, rxn22090; MetaCyc RXN-11739; Rhea 51788, 51789, 51790, 51791
H2O + gentisyl-CoA => CoA + H+ + Gentisate
  gentisyl-CoA hydrolase, rxn22092; dG'0 -7.0 +/- 0.4 kcal/mol (eQuilibrator); MetaCyc RXN-11741
(3R,4S)-5-fluoro-5-deoxy-d-ribulose-1-phosphate <=> Glycerone-phosphate + Fluoroacetaldehyde
  5-fluoro-5-deoxy-d-ribulose-1-phosphate aldolase, rxn22095; dG'0 2.0 +/- 0.4 kcal/mol (eQuilibrator); MetaCyc RXN-11745
Acetyl-CoA + Streptothricin F <=> CoA + H+ + Nbeta-acetylstreptothricin F
  RXN-11752.c, rxn22105; dG'0 -3.2 +/- 0.6 kcal/mol (eQuilibrator); MetaCyc RXN-11752
2 (R)-3-Hydroxyacyl-[acyl-carrier protein] <=> 2 ACP + 3-3-HAAs
  3-(3-hydroxyalkanoyloxy)alkanoate synthase, rxn22122; MetaCyc RXN-11762; not balanced as written (MI:H:1/O:1/R:2|CI:-3)
dTDP-rhamnose + 3-3-HAAs <=> H+ + dTDP + Mono-Rhamnolipids
  mono-rhamnolipid synthase, rxn22123; MetaCyc RXN-11763
dTDP-rhamnose + Mono-Rhamnolipids <=> H+ + dTDP + Di-Rhamnolipids
  di-rhamnolipid synthase, rxn22124; MetaCyc RXN-11764
H2O + 2 H+ + (13E)-8alpha-hydroxylabda-13-en-15-yl diphosphate => PPi + labd-13-en-8alpha-,15 diol
  RXN-11773.c, rxn22127; MetaCyc RXN-11773; not balanced as written (CI:-2)
(13E)-8alpha-hydroxylabda-13-en-15-yl diphosphate => PPi + 13-epi manoyl oxide
  RXN-11775.c, rxn22129; MetaCyc RXN-11775
Geranylgeranyl diphosphate <=> PPi + ent-Kaurene
  RXN-11778.c, rxn22132; MetaCyc RXN-11778
H2O + Geranylgeranyl diphosphate <=> PPi + Phyllocladan-16alpha-ol
  RXN-11779.c, rxn22133; MetaCyc RXN-11779
Cl- + 2-chloro-6-(1H-pyrrol-3-yl)aniline <=> H+ + 3-chloro-4-(2-amino-3-chlorophenyl)pyrrole
  monodechloroaminopyrrolnitrin halogenase, rxn22142; MetaCyc RXN-11793; not balanced as written (CI:2)
O2 + 3-chloro-4-(2-amino-3-chlorophenyl)pyrrole <=> 2 H+ + Pyrrolnitrin
  aminopyrrolnitrin oxygenase, rxn22143; MetaCyc RXN-11794; not balanced as written (CI:2)
7-Chloro-L-tryptophan => CO2 + 2 H+ + 2-chloro-6-(1H-pyrrol-3-yl)aniline
  monodechloroaminopyrrolnitrin synthase, rxn22144; MetaCyc RXN-11795; not balanced as written (CI:2)
(R)-3-hydroxydecanoyl-CoA => CoA
  poly[(R)-3-hydroxydecanoate] polymerase, rxn22145; MetaCyc RXN-11796; not balanced as written (MI:C:-10/H:-18/O:-2)
2 D-Man-beta-(1->4)-GlcA-beta-(1->2)-D-Man-alpha-(1->3)-D-Glc-beta-(1->4)-D-Glc-alpha-1-diphospho-ditrans,octacis-undecaprenol <=> H+ + xanthan dimer + all-trans-undecaprenyl diphosphate
  RXN-11798.c, rxn22147; MetaCyc RXN-11798
4,6-CH3(COO-)C-D-Man-beta-(1->4)-GlcA-beta-(1->2)-6-O-acetyl-D-Man-alpha-(1->3)-D-Glc-beta-(1->4)-D-Glc-alpha-1-diphospho-ditrans,octacis-undecaprenol <=> Bactoprenyl diphosphate + Xanthan
  xanthan synthase, rxn22148; MetaCyc RXN-11799; not balanced as written (MI:C:35/H:49/O:28/R:2|CI:-3)
Acetyl-CoA + D-Man-beta-(1->4)-GlcA-beta-(1->2)-D-Man-alpha-(1->3)-D-Glc-beta-(1->4)-D-Glc-alpha-1-diphospho-ditrans,octacis-undecaprenol <=> CoA + D-Man-beta-(1,4)- GlcA-beta-(1,2)-6-O-acetyl-D-Man-alpha-(1,3)-D-Glc-beta-(1,4)-Glc-alpha-1-diphosphoundecaprenol
  xanthan acetylase (GumF), rxn22150; dG'0 0.1 +/- 0.6 kcal/mol (eQuilibrator); MetaCyc RXN-11800
Acetyl-CoA + D-Man-beta-(1,4)- GlcA-beta-(1,2)-6-O-acetyl-D-Man-alpha-(1,3)-D-Glc-beta-(1,4)-Glc-alpha-1-diphosphoundecaprenol <=> CoA + N-acetyl-D-Man-beta-(1,4)- GlcA-beta-(1,2)-N-acetyl-D-Man-alpha-(1,3)-D-Glc-beta-(1,4)-Glc-alpha-1-diphosphoundecaprenol
  beta-D-mannose-(1,4)-beta-D-glucoronate-(1,2)-alpha-N-acetyl-D-mannosyl-(1,3)-beta-D-glucosyl-(1,4)-alpha-D-glucosyl-diphosphoundecaprenol mannosyl acetylase, rxn22151; dG'0 0.1 +/- 0.6 kcal/mol (eQuilibrator); MetaCyc RXN-11801; also called beta-D-mannose-(1,4)-beta-D-glucoronate-(1,2)-alpha-N-acetyl-D-mannosyl-(1,3)-beta-D-glucosyl-(1,4)-alpha-D-glucosyl-diphosphoundecaprenol mannosyl acetyltransferase
N-acetyl-D-Man-beta-(1,4)- GlcA-beta-(1,2)-N-acetyl-D-Man-alpha-(1,3)-D-Glc-beta-(1,4)-Glc-alpha-1-diphosphoundecaprenol <=> Bactoprenyl diphosphate + Xanthan
  RXN-11804.c, rxn22153; MetaCyc RXN-11804; not balanced as written (MI:C:36/H:48/O:29/R:2|CI:-4)
GlcA-beta-(1,2)-D-Man-alpha-(1,3)-D-Glc-beta-(1,4)-Glc-alpha-1-diphosphoundecaprenol + UDP-GLUCOSE <=> UDP + H+ + Glc-alpha-(1,4)-GlcA-beta-(1,2)-D-Man-alpha-(1,3)-D-Glc-beta-(1,4)-Glc-alpha-1-diphosphoundecaprenol
  beta-D-glucoronate-(1,2)-alpha-D-mannosyl-(1,3)-beta-D-glucosyl-(1,4)-alpha-D-glucosyl-diphosphoundecaprenol glucosyltransferase, rxn22154; dG'0 -2.1 +/- 0.5 kcal/mol (eQuilibrator); MetaCyc RXN-11805
Glc-alpha-(1,4)-GlcA-beta-(1,2)-D-Man-alpha-(1,3)-D-Glc-beta-(1,4)-Glc-alpha-1-diphosphoundecaprenol + UDP-GLUCOSE <=> UDP + H+ + Glc-beta-(1,6)-Glc-alpha-(1,4)-GlcA-beta-(1,2)-D-Man-alpha-(1,3)-D-Glc-beta-(1,4)-Glc-alpha-1-diphosphoundecaprenol
  alpha-D-glucosyl-(1,2)-beta-D-glucoronate-(1,2)-alpha-D-mannosyl-(1,3)-beta-D-glucosyl-(1,4)-alpha-D-glucosyl-diphosphoundecaprenol glucosyltransferase, rxn22156; dG'0 -3.6 +/- 0.5 kcal/mol (eQuilibrator); MetaCyc RXN-11806
dTDP-rhamnose + Glc-beta-(1,6)-Glc-alpha-(1,4)-GlcA-beta-(1,2)-D-Man-alpha-(1,3)-D-Glc-beta-(1,4)-Glc-alpha-1-diphosphoundecaprenol <=> H+ + dTDP + L-Rha-beta-(1,6)-Glc-beta-(1,6)-Glc-alpha-(1,4)-GlcA-beta-(1,2)-D-Man-alpha-(1,3)-D-Glc-beta-(1,4)-Glc-alpha-1-diphosphoundecaprenol
  beta-D-glucosyl-(1,6)-alpha-D-glucosyl-(1,2)-beta-D-glucoronate-(1,2)-alpha-D-mannosyl-(1,3)-beta-D-glucosyl-(1,4)-alpha-D-glucosyl-diphosphoundecaprenol rhamnosyltransferase, rxn22158; dG'0 -5.5 +/- 0.7 kcal/mol (eQuilibrator); MetaCyc RXN-11807
Acetyl-CoA + L-Rha-beta-(1,6)-Glc-beta-(1,6)-Glc-alpha-(1,4)-GlcA-beta-(1,2)-D-Man-alpha-(1,3)-D-Glc-beta-(1,4)-Glc-alpha-1-diphosphoundecaprenol <=> CoA + L-Rha-beta-(1,6)-Glc-beta-(1,6)-Glc-alpha-(1,4)-GlcA-beta-(1,2)-NAc-D-Man-alpha-(1,3)-D-Glc-beta-(1,4)-Glc-alpha-1-diphosphoundecaprenol
  beta-L-rhamnosyl-(1,6)-beta-D-glucosyl-(1,6)-alpha-D-glucosyl-(1,2)-beta-D-glucoronate-(1,2)-alpha-D-mannosyl-(1,3)-beta-D-glucosyl-(1,4)-alpha-D-glucosyl-diphosphoundecaprenol mannosyl:acertyl transferase, rxn22159; dG'0 0.1 +/- 0.6 kcal/mol (eQuilibrator); MetaCyc RXN-11808
Acetyl-CoA + L-Rha-beta-(1,6)-Glc-beta-(1,6)-Glc-alpha-(1,4)-GlcA-beta-(1,2)-NAc-D-Man-alpha-(1,3)-D-Glc-beta-(1,4)-Glc-alpha-1-diphosphoundecaprenol <=> CoA + L-Rha-beta-(1,6)-Glc-beta-(1,6)-Glc-alpha-(1,4)-GlcA-beta-(1,2)-NAc-D-Man-alpha-(1,3)-D-Glc-beta-(1,4)-Nac-Glc-alpha-1-diphosphoundecaprenol
  RXN-11809.c, rxn22160; dG'0 0.1 +/- 0.6 kcal/mol (eQuilibrator); MetaCyc RXN-11809
ATP + Acetate + Inactive-citramalate-lyases <=> PPi + AMP + Citramalate-lyases
  RXN-1181.c, rxn22161; MetaCyc RXN-1181; not balanced as written (CPDFORMERROR)
L-Rha-beta-(1,6)-Glc-beta-(1,6)-Glc-alpha-(1,4)-GlcA-beta-(1,2)-NAc-D-Man-alpha-(1,3)-D-Glc-beta-(1,4)-Nac-Glc-alpha-1-diphosphoundecaprenol <=> Bactoprenyl diphosphate + Acetan
  RXN-11810.c, rxn22162; MetaCyc RXN-11810; not balanced as written (MI:C:92/H:141/O:75/R:2|CI:-3)
(nothing) <=> (nothing)
  RXN0-5219.c, rxn22163; KEGG R02121, R03852, R04168, R04193, R06183; MetaCyc 3.4.22.64-RXN, DISULISOM-RXN, NUCLEOSIDE-DEOXYRIBOSYLTRANSFERASE-RXN, NUCLEOSIDE-RIBOSYLTRANSFERASE-RXN, RXN-12949, RXN-13572; Rhea 14625, 14626, 14627, 14628, 16021, 16022; not balanced as written (EMPTY); obsolete duplicate of rxn11291, rxn14003, rxn14046, rxn14111, rxn14154, rxn14266, rxn14312, rxn14325, rxn14393
Fusicocca-2,10(14)-diene => diterpene glucoside
  RXN-11822.c, rxn22170; MetaCyc RXN-11822; not balanced as written (MI:C:12/H:20/O:9)
diterpene glucoside => diterpene glycoside
  RXN-11844.c, rxn22184; MetaCyc RXN-11844, RXN-15604; not balanced as written (MI:C:4/H:4/O:3)
Anthranilyl-CoA + 3-oxodecanoyl-acp <=> CoA + CO2 + ACP + 2-heptyl-4(1H)-quinolone
  2-heptyl-4(1H)-quinolone synthase, rxn22188; MetaCyc RXN-11848
Malonyl-CoA + Anthranilyl-CoA => 2 CoA + CO2 + 4-Hydroxy-2-quinolone
  4-hydroxy-2(1H)-quinolone synthase, rxn22190; KEGG R10590; MetaCyc RXN-11850; also called anthraniloyl-CoA:malonyl-CoA C-anthraniloyltransferase (decarboxylating)
H2O + N-debenzoyl-(3'-RS)-2'-deoxytaxol <=> 2 H+ + 3'-N-Debenzoyltaxol
  N-debenzoyl-(3'-RS)-2'-deoxytaxol hydroxylase, rxn22191; dG'0 1.4 +/- 0.4 kcal/mol (eQuilibrator); MetaCyc RXN-11851; not balanced as written (CI:2)
H2O + Bis(1L-myo-inositol)-3,1'-phosphate 1-phosphate => Phosphate + DIP
  RXN-11880.c, rxn22209; dG'0 -4.4 +/- 0.4 kcal/mol (eQuilibrator); MetaCyc RXN-11880
(+)-Germacrene A <=> delta-Guaiene
  RXN-11909.c, rxn22224; MetaCyc RXN-11909
DsrC-persulfides <=> H+ + H2S + DsrC-disulfide-form
  RXN-11923.c, rxn22234; MetaCyc RXN-11923
DsrC-disulfide-form <=> DsrC-sulfur-carrier-proteins
  RXN-11924.c, rxn22235; MetaCyc RXN-11924; not balanced as written (CPDFORMERROR)
Thiols <=> Perthiols
  RXN-11940.c, rxn22251; MetaCyc RXN-11940; not balanced as written (MI:S:1)
DsrEFH-Complexes + Perthiols <=> DsrEFH-Persulfides + Thiols
  RXN-11941.c, rxn22252; MetaCyc RXN-11941; not balanced as written (CPDFORMERROR)
DsrC-sulfur-carrier-proteins + DsrEFH-Persulfides <=> DsrC-persulfides + DsrEFH-Complexes
  RXN-11942.c, rxn22253; MetaCyc RXN-11942; not balanced as written (CPDFORMERROR)
Sulfate + 3 H+ + 2 e- <=> H2O + H2S2O3
  RXN-11945.c, rxn22255; MetaCyc RXN-11945; not balanced as written (MI:R:-2/S:1|CI:-2)
H2S2O3 + 2 Cytochromes-C-Oxidized + SoxZY-Proteins <=> 2 Cytochromes-C-Reduced + SoxZY-Thiocysteine-Sulfate
  SoxXA, rxn22260; MetaCyc RXN-11951; not balanced as written (CPDFORMERROR)
H2S2O3 + 2 Cytochromes-C-Oxidized + SoxZY-Proteins <=> 2 Cytochromes-C-Reduced + SoxZY-Thiocysteine-Sulfate
  SoxXA, rxn22261; MetaCyc RXN-11951; not balanced as written (CPDFORMERROR); obsolete duplicate of rxn22260
H2O + SoxZY-Thiocysteine-Sulfate <=> Sulfate + SoxZY-S-Thiocysteine
  SoxB, rxn22262; MetaCyc RXN-11952; not balanced as written (CPDFORMERROR)
H2O + SoxZY-Thiocysteine-Sulfate <=> Sulfate + SoxZY-S-Thiocysteine
  SoxB, rxn22263; MetaCyc RXN-11952; not balanced as written (CPDFORMERROR); obsolete duplicate of rxn22262
3 H2O + 6 Cytochromes-C-Oxidized + SoxZY-S-Thiocysteine <=> 6 Cytochromes-C-Reduced + SoxZY-Thiocysteine-Sulfate
  SoxCD, rxn22264; MetaCyc RXN-11953; not balanced as written (CPDFORMERROR)
3 H2O + 6 Cytochromes-C-Oxidized + SoxZY-S-Thiocysteine <=> 6 Cytochromes-C-Reduced + SoxZY-Thiocysteine-Sulfate
  SoxCD, rxn22265; MetaCyc RXN-11953; not balanced as written (CPDFORMERROR); obsolete duplicate of rxn22264
H2O + SoxZY-Thiocysteine-Sulfate <=> Sulfate + SoxZY-Proteins
  SoxB, rxn22266; MetaCyc RXN-11954; not balanced as written (CPDFORMERROR)
H2O + SoxZY-Thiocysteine-Sulfate <=> Sulfate + SoxZY-Proteins
  SoxB, rxn22267; MetaCyc RXN-11954; not balanced as written (CPDFORMERROR); obsolete duplicate of rxn22266
SoxZY-S-Thiocysteine <=> SoxZY-Proteins
  protein-S-thiocysteine:polymeric sulfur sulfurtransferase, rxn22268; MetaCyc RXN-11955; not balanced as written (CPDFORMERROR)
NAD + Nerol <=> NADH + H+ + Neral
  nerol dehydrogenase, rxn22279; dG'0 6.9 +/- 0.3 kcal/mol (eQuilibrator); MetaCyc RXN-11969; Rhea 60672, 60673, 60674, 60675
H2O + Geranial <=> Acetaldehyde + Sulcatone
  geranal lyase, rxn22280; dG'0 0.3 +/- 0.6 kcal/mol (eQuilibrator); MetaCyc RXN-11971
H2O + Neral <=> Acetaldehyde + Sulcatone
  neral lyase, rxn22281; dG'0 0.3 +/- 0.6 kcal/mol (eQuilibrator); MetaCyc RXN-11972
Lycopene + Acceptor <=> 3,4-Dehydrolycopene + Donor-H2
  all-trans-lycopene desaturase, rxn22283; MetaCyc RXN-11974; not balanced as written (CPDFORMERROR)
H2O + 5 NADPH + Acetyl-CoA + 3 H+ + 9 Malonyl-CoA <=> 5 NADP + 10 CoA + 9 CO2 + 3,5,7,9,11,13,15,17,19-nonaoxoicosanoate
  RXN-11975.c, rxn22284; MetaCyc RXN-11975; not balanced as written (CI:10)
3 H+ + 3,5,7,9,11,13,15,17,19-nonaoxoicosanoate => 3 H2O + CO2 + UWM6
  RXN-11977.c, rxn22286; MetaCyc RXN-11977; not balanced as written (CI:-2)
O2 + UWM6 => 2 H2O + Rabelomycin
  RXN-11978.c, rxn22287; MetaCyc RXN-11978
O2 + 2,3-Dehydro-UWM6 + NADH-P-OR-NOP <=> 2 H2O + 8-methyltetraphene-1,5,6,11,12-pentol + NAD-P-OR-NOP
  prejadomycin monooxygenase/dehydratase, rxn22288; MetaCyc RXN-11982; also called 2,3-dehydro-UWM6 monooxygenase/dehydratase
O2 + H+ + 8-methyltetraphene-1,5,6,11,12-pentol => H2O2 + Dehydrorabelomycin
  RXN-11983.c, rxn22291; MetaCyc RXN-11983
O2 + Dehydrorabelomycin => H+ + 3-(2-formyl-6-hydroxy-4-methylphenyl)-8-hydroxy-1,4-dioxonaphthalene-2-carboxylate
  RXN-11984.c, rxn22292; MetaCyc RXN-11984
L-Isoleucine + 3-(2-formyl-6-hydroxy-4-methylphenyl)-8-hydroxy-1,4-dioxonaphthalene-2-carboxylate <=> H2O + CO2 + H+ + Jadomycin A
  jadomycin A synthase, rxn22293; MetaCyc RXN-11985; not balanced as written (CI:2)
Jadomycin A + NDP-L-digitoxose <=> Jadomycin B + Nucleoside-Diphosphates
  RXN-11995.c, rxn22300; MetaCyc RXN-11995
3,4-Dehydrolycopene => apo-4'-lycopenal
  RXN-11999.c, rxn22301; MetaCyc RXN-11999; not balanced as written (MI:C:-5/H:-8/O:1)
2 Acceptor + (1R)-1,2,10,10a-tetrahydrophenazine-1-carboxylate <=> phenazine-1-carboxylic acid + 2 Donor-H2
  phenazine-1-carboxylate, rxn22317; MetaCyc RXN-12020; not balanced as written (CPDFORMERROR)
O2 + H+ + (1R,6R)-1,2,5,5a,6,7-hexahydrophenazine-1,6-dicarboxylate => CO2 + H2O2 + (1R)-1,2,10,10a-tetrahydrophenazine-1-carboxylate
  RXN-12021.c, rxn22318; MetaCyc RXN-12021; not balanced as written (MI:C:1/H:-3/O:2|CI:-1)
Vinblastine => H2O + alpha-3',4'-anhydrovinblastine
  RXN-12023.c, rxn22319; MetaCyc RXN-12023
benzylglucosinolate aglycone => Sulfate + S + Benzyl cyanide
  RXN-12025.c, rxn22321; MetaCyc RXN-12025; Rhea 69308, 69309, 69310, 69311
benzylglucosinolate aglycone => Sulfate + Benzyl isothiocyanate
  RXN-12027.c, rxn22323; MetaCyc RXN-12027; Rhea 69300, 69301, 69302, 69303
2-amino-3-[4-(4-hydroxy-3-iodophenoxy)-3-iodophenyl]propanoic acid + Donor-H2 <=> H+ + I- + Acceptor + 3-monoiodo-L-thyronine
  3,3'-diiodothyronine 3'-deiodinase, rxn22325; MetaCyc RXN-12030; not balanced as written (CPDFORMERROR)
3-monoiodo-L-thyronine + Donor-H2 <=> H+ + I- + Acceptor + 4-(4-hydroxyphenoxy)-L-phenylalanine
  3-momoiodothyronine 3-deiodinase, rxn22326; MetaCyc RXN-12031; not balanced as written (CPDFORMERROR)
3-monoiodo-L-thyronine + Donor-H2 <=> H+ + I- + Acceptor + 4-(4-hydroxyphenoxy)-L-phenylalanine
  3-momoiodothyronine 3-deiodinase, rxn22327; MetaCyc RXN-12031; not balanced as written (CPDFORMERROR); obsolete duplicate of rxn22326
2-amino-3-[4-(4-hydroxy-3-iodophenoxy)-3-iodophenyl]propanoic acid + Donor-H2 <=> H+ + I- + Acceptor + 3'-T1
  3,3'-diiodothyronine 3-deiodinase, rxn22328; MetaCyc RXN-12032; not balanced as written (CPDFORMERROR)
2-amino-3-[4-(4-hydroxy-3-iodophenoxy)-3-iodophenyl]propanoic acid + Donor-H2 <=> H+ + I- + Acceptor + 3'-T1
  3,3'-diiodothyronine 3-deiodinase, rxn22329; MetaCyc RXN-12032; not balanced as written (CPDFORMERROR); obsolete duplicate of rxn22328
3'-T1 + Donor-H2 <=> H+ + I- + Acceptor + 4-(4-hydroxyphenoxy)-L-phenylalanine
  3'-momoiodothyronine 3'-deiodinase, rxn22330; MetaCyc RXN-12033; not balanced as written (CPDFORMERROR)
T3 + Donor-H2 <=> H+ + I- + Acceptor + 3,5-diiodo-L-thyronine
  3,5,3'-triiodo-L-thyronine 3'-deiodinase, rxn22331; MetaCyc RXN-12034; not balanced as written (CPDFORMERROR)
3,3',5'-Triiodo-L-thyronine + Donor-H2 <=> H+ + I- + Acceptor + 3',5'-diiodo-L-thyronine
  3,3',5'-triiodo-L-thyronine 3-deiodinase, rxn22334; MetaCyc RXN-12036; not balanced as written (CPDFORMERROR)
3,3',5'-Triiodo-L-thyronine + Donor-H2 <=> H+ + I- + Acceptor + 3',5'-diiodo-L-thyronine
  3,3',5'-triiodo-L-thyronine 3-deiodinase, rxn22335; MetaCyc RXN-12036; not balanced as written (CPDFORMERROR); obsolete duplicate of rxn22334
GDP-mannose + 2-O-(alpha-D-Glucopyranosyl)-D-glycerate <=> GDP + H+ + 2-[2-O-(alpha-D-mannopyranosyl)-alpha-D-glucopyranosyl]-D-glycerate
  mannosylglucosylglycerate synthase, rxn22341; MetaCyc RXN-12040; Rhea 47728, 47729, 47730, 47731
3,3',5,5'-tetraiodothyronamine + Donor-H2 <=> H+ + I- + Acceptor + 3,3',5-triiodothyronamine
  3,3',5,5'-tetraiodothyronamine 5'-deiodinase, rxn22344; MetaCyc RXN-12043; not balanced as written (CPDFORMERROR)
3,3',5,5'-tetraiodothyronamine + Donor-H2 <=> H+ + I- + Acceptor + 3,3',5'-triiodothyronamine
  3,3',5,5'-tetraiodothyronamine 5-deiodinase, rxn22345; MetaCyc RXN-12044; not balanced as written (CPDFORMERROR)
3,3',5,5'-tetraiodothyronamine + Donor-H2 <=> H+ + I- + Acceptor + 3,3',5'-triiodothyronamine
  3,3',5,5'-tetraiodothyronamine 5-deiodinase, rxn22346; MetaCyc RXN-12044; not balanced as written (CPDFORMERROR); obsolete duplicate of rxn22345
3,3',5-triiodothyronamine + Donor-H2 <=> H+ + I- + Acceptor + 3,3'-T2AM
  3,3',5-triiodothyronamine 5-deiodinase, rxn22347; MetaCyc RXN-12045; not balanced as written (CPDFORMERROR)
3,3',5-triiodothyronamine + Donor-H2 <=> H+ + I- + Acceptor + 3,3'-T2AM
  3,3',5-triiodothyronamine 5-deiodinase, rxn22348; MetaCyc RXN-12045; not balanced as written (CPDFORMERROR); obsolete duplicate of rxn22347
3,3',5'-triiodothyronamine + Donor-H2 <=> H+ + I- + Acceptor + 3,3'-T2AM
  3,3',5'-triiodothyronamine 5'-deiodinase, rxn22349; MetaCyc RXN-12046; not balanced as written (CPDFORMERROR)
3,3',5'-triiodothyronamine + Donor-H2 <=> H+ + I- + Acceptor + 3,3'-T2AM
  3,3',5'-triiodothyronamine 5'-deiodinase, rxn22350; MetaCyc RXN-12046; not balanced as written (CPDFORMERROR); obsolete duplicate of rxn22349
3,3'-T2AM + Donor-H2 <=> H+ + I- + Acceptor + 3-iodothyronamine
  3,3'-diiodothyronamine 3'-deiodinase, rxn22351; MetaCyc RXN-12047; not balanced as written (CPDFORMERROR)
3,3'-T2AM + Donor-H2 <=> H+ + I- + Acceptor + 3'-iodothyronamine
  3,3'-diiodothyronamine 3-deiodinase, rxn22352; MetaCyc RXN-12048; not balanced as written (CPDFORMERROR)
3,3'-T2AM + Donor-H2 <=> H+ + I- + Acceptor + 3'-iodothyronamine
  3,3'-diiodothyronamine 3-deiodinase, rxn22353; MetaCyc RXN-12048; not balanced as written (CPDFORMERROR); obsolete duplicate of rxn22352
3-iodothyronamine + Donor-H2 <=> H+ + I- + Acceptor + T0AM
  3-iodothyronamine deiodinase, rxn22354; MetaCyc RXN-12049; not balanced as written (CPDFORMERROR)
3-iodothyronamine + Donor-H2 <=> H+ + I- + Acceptor + T0AM
  3-iodothyronamine deiodinase, rxn22355; MetaCyc RXN-12049; not balanced as written (CPDFORMERROR); obsolete duplicate of rxn22354
3'-iodothyronamine + Donor-H2 <=> H+ + I- + Acceptor + T0AM
  3'-iodothyronamine deiodinase, rxn22356; MetaCyc RXN-12050; not balanced as written (CPDFORMERROR)
3,3',5-triiodothyronamine + Donor-H2 <=> H+ + I- + Acceptor + 3,5-T2AM
  3,3',5-triiodothyronamine 3'-deiodinase, rxn22357; MetaCyc RXN-12051; not balanced as written (CPDFORMERROR)
3,5-T2AM + Donor-H2 <=> H+ + I- + Acceptor + 3-iodothyronamine
  3,5-diiodothyronamine 5-deiodinase, rxn22358; MetaCyc RXN-12052; not balanced as written (CPDFORMERROR)
3,5-T2AM + Donor-H2 <=> H+ + I- + Acceptor + 3-iodothyronamine
  3,5-diiodothyronamine 5-deiodinase, rxn22359; MetaCyc RXN-12052; not balanced as written (CPDFORMERROR); obsolete duplicate of rxn22358
3,3',5'-triiodothyronamine + Donor-H2 <=> H+ + I- + Acceptor + 3',5'-T2AM
  3,3',5'-triiodothyronamine 3-deiodinase, rxn22360; MetaCyc RXN-12053; not balanced as written (CPDFORMERROR)
3,3',5'-triiodothyronamine + Donor-H2 <=> H+ + I- + Acceptor + 3',5'-T2AM
  3,3',5'-triiodothyronamine 3-deiodinase, rxn22361; MetaCyc RXN-12053; not balanced as written (CPDFORMERROR); obsolete duplicate of rxn22360
3',5'-T2AM + Donor-H2 <=> H+ + I- + Acceptor + 3'-iodothyronamine
  3',5'-diiodothyronamine 5'-deiodinase, rxn22362; MetaCyc RXN-12054; not balanced as written (CPDFORMERROR)
3',5'-T2AM + Donor-H2 <=> H+ + I- + Acceptor + 3'-iodothyronamine
  3',5'-diiodothyronamine 5'-deiodinase, rxn22363; MetaCyc RXN-12054; not balanced as written (CPDFORMERROR); obsolete duplicate of rxn22362
3-Indoleacetaldoxime <=> (Z)-3-indoleacetaldoxime
  indol-3-ylacetaldoxime isomerase, rxn22370; dG'0 0.0 +/- 0.0 kcal/mol (eQuilibrator); MetaCyc RXN-12064, RXN-19840
(Z)-Phenylacetaldehyde oxime => N-Benzylformamide
  RXN-12065.c, rxn22371; MetaCyc RXN-12065
H+ + N,N-Dihydroxy-L-phenylalanine => H2O + CO2 + N-Benzylformamide
  L-phenylalanine,NADPH:oxygen oxidoreductase (N-hydroxylating), rxn22372; MetaCyc RXN-12068; also called N,N-dihydroxy-L-phenylalanine carboxy-lyase
Cytochromes-C552-Ox + Reduced-Rusticyanins <=> Cytochromes-C552-Red + Oxidized-Rusticyanins
  RXN-12076.c, rxn22374; MetaCyc RXN-12076
L-xylo-3-hexulose + Donor-H2 <=> Sorbitol + Acceptor
  L-xylo-3-hexulose reductase, rxn22378; MetaCyc RXN-12080; not balanced as written (CPDFORMERROR)
Dulcose + Acceptor <=> L-Sorbose + Donor-H2
  galactitol dehydrogenase, rxn22379; MetaCyc RXN-12081; not balanced as written (CPDFORMERROR)
L-xylo-3-hexulose + Donor-H2 <=> 2 H+ + L-Sorbose + Acceptor
  L-xylo-3-hexulose reductase, rxn22380; MetaCyc RXN-12082; not balanced as written (CPDFORMERROR)
H2O + L-2,4-diketo-3-deoxyrhamnonate => Pyruvate + H+ + L-Lactate
  L-2,4-diketo-3-deoxyrhamnoate hydrolase, rxn22386; dG'0 -12.7 +/- 0.6 kcal/mol (eQuilibrator); KEGG R10691; MetaCyc RXN-12096; Rhea 62376, 62377, 62378, 62379
tRNAs-containing-epoxy-quenosine <=> tRNAs-with-queuosine
  RXN-12104.c, rxn22390; MetaCyc RXN-12104; not balanced as written (MI:O:-1)
H2O + L-Ascorbate <=> L-Sorbosonate
  RXN-12108.c, rxn22394; MetaCyc RXN-12108
5-Dehydrogluconate <=> Glycolaldehyde + L-threo-tetruronate
  RXN-12109.c, rxn22395; dG'0 3.8 +/- 0.4 kcal/mol (eQuilibrator); MetaCyc RXN-12109
L-threo-tetruronate => Tartrate
  RXN-12110.c, rxn22396; dG'0 -52.7 +/- 1.3 kcal/mol (Group contribution); MetaCyc RXN-12110; not balanced as written (MI:H:-1/O:1|CI:-1)
NADP + 3-Dehydroshikimate <=> NADPH + H+ + 3,5-didehydroshikimate
  3-dehydroshikimate dehydrogenase, rxn22448; MetaCyc RXN-12131
NADP + 3-Dehydroshikimate <=> NADPH + H+ + 3,5-didehydroshikimate
  3-dehydroshikimate dehydrogenase, rxn22449; MetaCyc RXN-12131; obsolete duplicate of rxn22448
3,5-didehydroshikimate => Gallate
  RXN-12132.c, rxn22450; MetaCyc RXN-12132
2 NADPH + O2 + 12,13-DHOA => H2O + 2 NADP + 12,13,17-trihydroxyoctadeca-9-enoate
  RXN-12135.c, rxn22451; MetaCyc RXN-12135; not balanced as written (CI:2)
2 NADPH + O2 + Vernolic acid => H2O + 2 NADP + 9,10-12,13-Diepoxyoctadecanoate
  RXN-12136.c, rxn22452; MetaCyc RXN-12136; not balanced as written (CI:2)
2 NADPH + O2 + Vernolic acid => H2O + 2 NADP + 9,10-12,13-Diepoxyoctadecanoate
  RXN-12136.v, rxn22453; MetaCyc RXN-12136; not balanced as written (CI:2); obsolete duplicate of rxn22452
2 NADPH + O2 + Linolenate => H2O + 2 NADP + 9,10-epoxyoctadeca-12,15-dienoate
  RXN-12137.c, rxn22454; MetaCyc RXN-12137; not balanced as written (CI:2)
2 NADPH + O2 + Linolenate => H2O + 2 NADP + 9,10-epoxyoctadeca-12,15-dienoate
  RXN-12137.v, rxn22455; MetaCyc RXN-12137; not balanced as written (CI:2); obsolete duplicate of rxn22454
2 NADPH + O2 + Linolenate => H2O + 2 NADP + 12,13-epoxyoctadeca-9,15-dienoate
  RXN-12138.c, rxn22456; MetaCyc RXN-12138; not balanced as written (CI:2)
2 NADPH + O2 + Linolenate => H2O + 2 NADP + 12,13-epoxyoctadeca-9,15-dienoate
  RXN-12138.v, rxn22457; MetaCyc RXN-12138; not balanced as written (CI:2); obsolete duplicate of rxn22456
2 NADPH + O2 + Linolenate => H2O + 2 NADP + 15,16-epoxyoctadeca-9,12-dienoate
  RXN-12139.c, rxn22458; MetaCyc RXN-12139; not balanced as written (CI:2)
2 NADPH + O2 + Linolenate => H2O + 2 NADP + 15,16-epoxyoctadeca-9,12-dienoate
  RXN-12139.v, rxn22459; MetaCyc RXN-12139; not balanced as written (CI:2); obsolete duplicate of rxn22458
H2O + 15,16-epoxyoctadeca-9,12-dienoate <=> 15,16-dihydroxyoctadeca-9,12-dienoate
  RXN-12140.c, rxn22460; dG'0 3.8 +/- 0.7 kcal/mol (eQuilibrator); MetaCyc RXN-12140
H2O + 12,13-epoxyoctadeca-9,15-dienoate <=> 12,13-dihydroxyoctadeca-9,15-dienoate
  RXN-12142.c, rxn22462; dG'0 3.8 +/- 0.7 kcal/mol (eQuilibrator); MetaCyc RXN-12142
2 NADPH + O2 + Oleate => H2O + 2 NADP + cis-9,10-Epoxystearic acid
  RXN-12143.c, rxn22463; MetaCyc RXN-12143; not balanced as written (CI:2)
2 NADPH + O2 + Oleate => H2O + 2 NADP + cis-9,10-Epoxystearic acid
  RXN-12143.v, rxn22464; MetaCyc RXN-12143; not balanced as written (CI:2); obsolete duplicate of rxn22463
L-Rhamnose <=> L-Rhamnofuranose
  L-rhamnose pyranase, rxn22467; dG'0 0.9 +/- 0.3 kcal/mol (eQuilibrator); KEGG R02438; MetaCyc RXN-12149; obsolete duplicate of rxn01762
ATP + CoA + ABEE <=> ADP + Phosphate + PABA -CoA
  RXN-12161.c, rxn22484; dG'0 0.7 +/- 0.4 kcal/mol (eQuilibrator); MetaCyc RXN-12161
FR-008-III => PABA -CoA
  RXN-12162.c, rxn22485; MetaCyc RXN-12162; not balanced as written (MI:C:31/H:47/N:-6/O:1/P:-3/S:-1|CI:4)
Succinyl-CoA + Mesaconate <=> Succinate + Mesaconyl-CoA
  succinyl-CoA:mesaconate CoA-transferase, rxn22497; MetaCyc RXN-12168; Rhea 45820, 45821, 45822, 45823
2 NADPH + HYDROXYLATED-TETRAKETIDE-PYRONE <=> 2 NADP + POLY-HYDROXYLATED-TETRAKETIDE-PYRONE
  RXN-12182.c, rxn22508; MetaCyc RXN-12182; not balanced as written (CI:2)
3 H+ + 3 Malonyl-CoA + HYDROXY-ACYL-COA <=> 4 CoA + 3 CO2 + HYDROXYLATED-TETRAKETIDE-PYRONE
  RXN-12183.c, rxn22509; MetaCyc RXN-12183
2 NADPH + O2 + Fatty-Acids <=> H2O + 2 NADP + IN-CHAIN-HYDROXY-FATTY-ACID
  RXN-12186.c, rxn22512; MetaCyc RXN-12186; not balanced as written (CPDFORMERROR)
Indole-3-carbaldehyde => Indole-3-carboxylate
  RXN-12205.c, rxn22528; MetaCyc RXN-12205; not balanced as written (MI:H:-1/O:1|CI:-1)
Indoleacetate <=> Indole-3-carboxylate
  RXN-12206.c, rxn22529; MetaCyc RXN-12206; not balanced as written (MI:C:-1/H:-2)
Thiocyanate + ascorbigen => L-Ascorbate + indol-3-ylmethylisothiocyanate
  RXN-12207.c, rxn22530; MetaCyc RXN-12207
4-O-Methyl-myo-inositol <=> D-Pinitol
  RXN-12208.c, rxn22531; dG'0 0.0 +/- 0.0 kcal/mol (eQuilibrator); MetaCyc RXN-12208
NADPH + O2 + H+ + ABEE => H2O + NADP + 4-hydroxylaminobenzoate
  RXN-12210.c, rxn22533; MetaCyc RXN-12210
O2 + 4-hydroxylaminobenzoate <=> H2O + 4-Nitrobenzoic acid
  RXN-12213.c, rxn22534; MetaCyc RXN-12213
Ureidoglycine + 2-Oxo-carboxylates <=> Oxalurate + L-Amino-Acids
  ureidoglycine aminotransferase, rxn22630; MetaCyc RXN-12221
GTP + H+ + D-Glucosamine1-phosphate <=> PPi + GDP-D-glucosamine
  glucosamine-1-phosphate guanylyltransferase, rxn22641; MetaCyc RXN-12231
Acetyl-CoA + GDP-D-glucosamine <=> CoA + H+ + GDP-N-acetyl-D-glucosamine
  GDP-glucosamine N-acetyltransferase, rxn22642; dG'0 -3.3 +/- 0.7 kcal/mol (eQuilibrator); MetaCyc RXN-12232
NAD + H+ + GDP-N-acetyl-D-glucosamine <=> H2O + NADH + GDP-2-acetamido-2,6-dideoxy-alpha-D-xylo-hexos-4-ulose
  NAD-dependent GDP-N-acetylglucosamine 4.6-dehydratase, rxn22643; dG'0 0.3 +/- 0.6 kcal/mol (eQuilibrator); MetaCyc RXN-12233; not balanced as written (CI:-2)
L-Glutamate + GDP-2-acetamido-2,6-dideoxy-alpha-D-xylo-hexos-4-ulose <=> 2-Oxoglutarate + GDP-4-amino-4,6-dideoxy-alpha-D-N-acetylglucosamine
  GDP-4-amino-4,6-dideoxy-alpha-D-N-acetylglucosamine aminotransferase, rxn22644; dG'0 6.6 +/- 0.6 kcal/mol (eQuilibrator); MetaCyc RXN-12234
Acetyl-CoA + GDP-4-amino-4,6-dideoxy-alpha-D-N-acetylglucosamine <=> CoA + H+ + GDP-2,4-diacetamido-2,4,6-trideoxy-alpha-D-glucopyranose
  GDP-4-amino-4,6-dideoxy-alpha-D-N-acetylglucosamine N-acetyltransferase, rxn22645; dG'0 -6.0 +/- 0.5 kcal/mol (eQuilibrator); MetaCyc RXN-12235
UDP-6-sulfoquinovose + 1,2-Diacyl-sn-glycerol <=> UDP + H+ + SULFOQUINOVOSYLDIACYLGLYCEROL
  RXN-1224.c, rxn22649; MetaCyc RXN-1224
UDP-6-sulfoquinovose + 1,2-Diacyl-sn-glycerol <=> UDP + H+ + SULFOQUINOVOSYLDIACYLGLYCEROL
  RXN-1224.d, rxn22650; MetaCyc RXN-1224; obsolete duplicate of rxn22649
(Z)-4-Hydroxyphenylacetaldehyde-oxime => H2O + 4-Hydroxybenzyl cyanide
  RXN-12240.e, rxn22651; KEGG R04306; MetaCyc RXN-12240; Rhea 50728, 50729, 50730, 50731
Plastoquinol-9 + 15,9'-dicis-Phytofluene => 15-cis-Phytoene + Plastoquinone A
  phytoene desaturase (ambiguous), rxn22681; MetaCyc RXN-12243; Rhea 30191, 30192, 30193, 30194; also called 15-cis-phytoene desaturase; 15-cis-phytoene:plastoquinone oxidoreductase; PDS; plant-type phytoene desaturase
Plastoquinol-9 + 9,15,9'-tricis-zeta-Carotene => Plastoquinone A + 15,9'-dicis-Phytofluene
  phytoene desaturase (ambiguous), rxn22683; MetaCyc RXN-12244; Rhea 30195, 30196, 30197, 30198; also called 15-cis-phytoene desaturase; 15-cis-phytoene:plastoquinone oxidoreductase; PDS; plant-type phytoene desaturase
2-cyclohexene-1-carboxylic acid, 1-hydroxy-6-oxo-, (2-hydroxyphenyl)methyl ester + Glucose => H2O + beta-D-glucopyranoside, 2-[[[(1-hydroxy-6-oxo-2-cyclohexen-1-yl)carbonyl]oxy]methyl]phenyl
  RXN-12250.c, rxn22709; dG'0 -13.9 +/- 0.4 kcal/mol (eQuilibrator); MetaCyc RXN-12250
O2 + benzyl-6-hydroxy-2-cyclohexene-on-oyl + Donor-H2 <=> H2O + Acceptor + 2-cyclohexene-1-carboxylic acid, 1-hydroxy-6-oxo-, (2-hydroxyphenyl)methyl ester
  RXN-12251.c, rxn22710; MetaCyc RXN-12251; not balanced as written (CPDFORMERROR)
Benzyl benzoate => benzyl-6-hydroxy-2-cyclohexene-on-oyl
  RXN-12255.c, rxn22714; MetaCyc RXN-12255; not balanced as written (MI:H:2/O:2)
Phenylcarbinol => Saligenin
  RXN-12256.c, rxn22715; MetaCyc RXN-12256; not balanced as written (MI:O:1)
NADPH + 2 O2 + 2 H+ + Benzaldehyde => H2O + NADP + 6-hydroxy-2-cyclohexen-one-carboxylate
  RXN-12259.c, rxn22717; MetaCyc RXN-12259; not balanced as written (CI:-2)
4,4'-diapolycopen-4,4'-dioic acid <=> 4,4'-diapolycopen-4,4'-dioic acid glycosyl diester
  RXN-12260.c, rxn22720; MetaCyc RXN-12260; not balanced as written (MI:R:2|CI:2)
Benzaldehyde => Salicylaldehyde
  RXN-12261.c, rxn22721; MetaCyc RXN-12261; not balanced as written (MI:O:1)
Pyruvate + Aminopentol <=> L-Alanine + (3S,5R,10S,12R,14R,15S,16S)-3,5,10,14,15-pentahydroxy-12,16-dimethylicosan-2-one
  aminopentol aminotransferase, rxn22728; dG'0 -1.3 +/- 0.5 kcal/mol (eQuilibrator); MetaCyc RXN-12266; Rhea 51068, 51069, 51070, 51071
H2O + 6-Phosphogluco-Amylopectins <=> Phosphate + Amylopectin
  RXN-12271.c, rxn22733; MetaCyc RXN-12271; not balanced as written (CPDFORMERROR)